Slc25a23 (MGI:MGI:1914222)
Organism: Mus musculus
Type: Gene Ontology causal activity model

Annotated activities:
- Slc25a23 acts causally upstream of or within adenine nucleotide transport [mutant phenotype: PMID 23344948]
- Slc25a23 acts causally upstream of or within regulation of cellular respiration [mutant phenotype: PMID 23344948]
- Slc25a23 acts causally upstream of or within cellular response to calcium ion [mutant phenotype: PMID 23344948]
- Slc25a23 acts causally upstream of or within renal system process [mutant phenotype: PMID 23344948]
- Slc25a23 acts causally upstream of or within regulation of calcium import into the mitochondrion [mutant phenotype: PMID 23344948]
- Slc25a23 acts causally upstream of or within regulation of oxidative phosphorylation [mutant phenotype: PMID 23344948]
Other statements:
- Slc25a23 (located in mitochondrion (part of liver)) [direct assay: PMID 23344948]
- Slc25a23 (located in mitochondrion) [high throughput direct assay: PMID 18614015]